A compound

Properties
* Formula: C48H59N3O31
* Exact mass: 1173.3133
* Mol weight: 1173.98

Reactions
* Triglucosyl-enterobactin + H2O <=> this compound (R12474, EC 3.1.1.107)

Name of this compound: Triglucosyl-(2,3-dihydroxybenzoylserine)3
KEGG compound C22186
Also called: O-3-{O-3-[N-(2,3-Dihydroxybenzoyl)-C-5-deoxy-beta-D-glucosyl-L-seryl]-N-(2,3-dihydroxybenzoyl)-C-5-deoxy-beta-D-glucosyl-L-seryl}-N-(2,3-dihydroxybenzoyl)-C-5-deoxy-beta-D-glucosyl-L-serine

Cross-references
* PubChem: 405226377
